Possible Homo sapiens genes, matched automatically to the figure's text: CCR4, THBS2, TNC, IFNAR2, CXCR4, TRIM21, LRRC4, RAG2, UNG, CD2, DNTT, RAG1, ELL, IL20RB, SPN, CD5, POLE, CD4, HLA-DOA, NFATC3, ITGB3, PTPRC, SHD, ITGB2, MYC, AMPH, MYBL2, BUB1, SYK, E2F1, ORC1, MSN, MARCO, LAT, CDKN2D, VAV1, GRAP2, CDKN2C, TUBB, CSF3R, PRKD2, SKAP1, FCER1G, RASAL3, LIMK1, CAMK4, TAP2, TAP1
Possible Mus musculus genes, matched automatically to the figure's text: Ccr4, Thbs2, Tnc, Ifnar2, Cxcr4, Trim21, Lrrc4, Rag2, mrct, Ung, Cd2, Dntt, Rag1, Ell, Il20rb, Spn, Cd5, Pole, Cd4, Nfatc3, Itgb3, Pat, Ptprc, Shd, Itgb2, Myc, Amph, Mybl2, Bub1, Syk, E2f1, Orc1, Msn, Marco, Lat, Cdkn2d, Vav1, Grap2, Cdkn2c, Csf3r, Fyb1, Prkd2, Skap1, Fcer1g, Rasal3, Limk1, Camk4, Tap2, Tap1

Caption: Gene node size was decided by the interaction degree value. Red node, Higher expressed in groups B and C; Blue node: Higher expressed in group A; Red boxes, potential key regulatory genes.
Paper: Transcriptome analysis reveals potential immune function-related regulatory genes/pathways of female Lubo goat submandibular glands at different developmental stages. Aili Wang, et al. PeerJ. 2020;8:e9947. PMC7547598, F6
Pathway figure: Transcriptome analysis reveals potential immune function-related regulatory genes/pathways of female Lubo goat submandibular glands at different developmental stages
